Inositol phosphate metabolism in Kluyveromyces marxianus
Subsystem of Kluyveromyces_marxianus-GEM, a genome-scale metabolic model of Kluyveromyces marxianus. It holds 13 reactions and 17 genes.

reaction | equation | compartment | EC | gene rule | PMID
CDP-diacylglycerol:myo-inositol 3-phosphatidyltransferase | CDP-diacylglycerol + myo-inositol -> 1-phosphatidyl-1D-myo-inositol + CMP + H+ | cytoplasm | 2.7.8.11 | PIS1 | -
ATP:1-Phosphatidyl-1D-myo-inositol 4-phosphotransferase | 1-phosphatidyl-1D-myo-inositol + ATP -> 1-phosphatidyl-1D-myo-inositol 4-phosphate + ADP + H+ | cytoplasm | 2.7.1.67 | LSB6 or PIK1 or STT4 | -
ATP:1-phosphatidyl-1D-myo-inositol-4-phosphate 5-phosphotransferase | 1-phosphatidyl-1D-myo-inositol 4-phosphate + ATP -> 1-phosphatidyl-D-myo-inositol 4,5-bisphosphate + ADP + H+ | cytoplasm | 2.7.1.68 | MSS4 | -
1-Phosphatidyl-1D-myo-inositol-4,5-bisphosphate inositoltrisphosphohydrolase | 1-phosphatidyl-D-myo-inositol 4,5-bisphosphate + H2O <-> 1,2-diacyl-sn-glycerol + 1D-myo-inositol 1,4,5-trisphosphate + H+ | cytoplasm | 3.1.4.11 | KLMA_80017 or plc1 | -
ATP:1D-myo-inositol-1,4,5-trisphosphate 6-phosphotransferase | 1D-myo-inositol 1,4,5-trisphosphate + ATP <-> 1D-myo-inositol 1,4,5,6-tetrakisphosphate + ADP + H+ | cytoplasm | 2.7.1.151 | ARG82 | -
ATP:1D-myo-inositol-1,4,5-trisphosphate 6-phosphotransferase | 1D-myo-inositol 1,4,5,6-tetrakisphosphate + ATP <-> ADP + H+ + myo-inositol 1,3,4,5,6-pentakisphosphate | cytoplasm | 2.7.1.151 | ARG82 | -
Phosphatidyl-myo-inositol-4,5-bisphosphate 4-phosphohydrolase | 1-phosphatidyl-D-myo-inositol 4,5-bisphosphate + H2O -> 1-phosphatidyl-1D-myo-inositol 4-phosphate + phosphate | cytoplasm | 3.1.3.36 | INP51 or INP53 or INP54 | -
Phosphatidylinositol-3,4,5-trisphosphate 3-phosphohydrolase | H2O + phosphatidylinositol-3,4,5-trisphosphate <-> 1-phosphatidyl-D-myo-inositol 4,5-bisphosphate + phosphate | cytoplasm | 3.1.3.67 | TEP1 | -
ATP:1-phosphatidyl-1D-myo-inositol 3-phosphotransferase | 1-phosphatidyl-1D-myo-inositol + ATP -> 1-phosphatidyl-1D-myo-inositol 3-phosphate + ADP + H+ | cytoplasm | 2.7.1.137 | VPS34 | -
1-Phosphatidyl-1D-myo-inositol 3-phosphate 3-phosphohydrolase | 1-phosphatidyl-1D-myo-inositol 3-phosphate + H2O -> 1-phosphatidyl-1D-myo-inositol + phosphate | cytoplasm | 3.1.3.64 | SAC1 or YMR1 | -
ATP:1-phosphatidyl-1D-myo-inositol-3-phosphate 5-phosphotransferase | 1-phosphatidyl-1D-myo-inositol 3-phosphate + ATP <-> 1-phosphatidyl-1D-myo-inositol 3,5-bisphosphate + ADP + H+ | cytoplasm | 2.7.1.150 | FAB1 | -
D-myo-Inositol-1,3-bisphosphate 3-phosphohydrolase | D-myo-inositol 1,3-bisphosphate + H2O -> 1D-myo-inositol 1-phosphate + phosphate | cytoplasm | 3.1.3.64 | SAC1 or YMR1 | -
ATP:1D-myo-inositol 1,3,4,5,6-pentakisphosphate 2-phosphotransferase | ADP + H+ + myo-inositol hexakisphosphate -> ATP + myo-inositol 1,3,4,5,6-pentakisphosphate | cytoplasm | 2.7.1.158 | IPK1 | -

Genes: PIS1, SAC1, YMR1, LSB6, PIK1, STT4, VPS34, KLMA_80017, plc1, MSS4, INP51, INP53, INP54, TEP1, IPK1, ARG82, FAB1